SNX6: innate immunity interactions
Curated in InnateDB. Organism: Homo sapiens.

- Complex of 3 interactors (physical association). anti bait coimmunoprecipitation, epithelial cell, cervical cancer cell line, PMID 16730713
- SNX6 interacts with ELAVL1 (physical association; SNX6 rna). anti bait coimmunoprecipitation, epithelial cell, cervical cancer cell line, PMID 19322201